Pseudomonas aeruginosa UCBPP-PA14 (BioModels MODEL2106110001): Terpenoid biosynthesis
Organism: Pseudomonas aeruginosa UCBPP-PA14
8 reactions and 5 genes.

1. 1-deoxy-D-xylulose reductoisomerase (rxn03958), EC 1.1.1.267
   NADP + 2-C-methyl-D-erythritol4-phosphate <=> NADPH + H+ + 1-deoxy-D-xylulose5-phosphate  (cytosol)
   Genes: dxr [PA14_17130]
   Note: *JAB 04/09/14 - enabling farnesylfarnesylgeraniol production for downstream ubiquinone synthesis

2. 2C-methyl-D-erythritol 2,4 cyclodiphosphate dehydratase (rxn05293), EC 1.17.7.1
   NADH + H+ + 2-C-methyl-D-erythritol2-4-cyclodiphosphate => H2O + NAD + 1-Hydroxy-2-methyl-2-butenyl 4-diphosphate  (cytosol)
   Genes: gcpE [PA14_14880]
   Note: *PY 06/11/14 Changed rightarrow to rightarrow *JAB 04/09/14 - enabling farnesylfarnesylgeraniol production for downstream ubiquinone synthesis

3. 1-hydroxy-2-methyl-2-(E)-butenyl 4-diphosphate reductase (dmpp) (rxn08352), EC 1.17.1.2
   NADH + H+ + 1-Hydroxy-2-methyl-2-butenyl 4-diphosphate => H2O + NAD + DMAPP  (cytosol)
   Genes: lytB [PA14_60330]
   Note: *PY 06/11/14 Changed rightarrow to rightarrow *JAB 04/09/14 - enabling farnesylfarnesylgeraniol production for downstream ubiquinone synthesis

4. dimethylallyltranstransferase (rxn13826), EC 2.5.1.29
   Isopentenyldiphosphate + DMAPP <=> PPi + Geranyldiphosphate + H+  (cytosol)
   Genes: ispA [PA14_11560]
   Note: *JAB 04/09/14 - updated reactions to latest SEED db format (DMAPP used to be DMPP), cpd id also updated

5. Geranyltranstransferase (rxn01466), EC 2.5.1.1, 2.5.1.10, 2.5.1.29
   Isopentenyldiphosphate + Geranyldiphosphate => PPi + Farnesyldiphosphate + H+  (cytosol)
   Genes: ispA [PA14_11560]

6. Octaprenyl pyrophosphate synthase (rxn09037), EC 2.5.1.90
   5 Isopentenyldiphosphate + Farnesyldiphosphate => 5 PPi + Farnesylfarnesylgeraniol + 5 H+  (cytosol)
   Genes: ispB [PA14_60470]

7. Solanesyl diphosphate synthase (rxn05028), EC 2.5.1.84
   Isopentenyldiphosphate + Farnesylfarnesylgeraniol => PPi + Solanesyl diphosphate + H+  (cytosol)
   Genes: ispB [PA14_60470]
   Note: *PY 06/11/14 Changed rightarrow to rightarrow *JAB 041514 - adding ub9 synthesis (main Paeru ub)

8. 1-hydroxy-2-methyl-2-(E)-butenyl 4-diphosphate reductase (ipdp) (rxn08756), EC 1.17.1.2
   NADH + H+ + 1-Hydroxy-2-methyl-2-butenyl 4-diphosphate => H2O + NAD + Isopentenyldiphosphate  (cytosol)
   Genes: lytB [PA14_60330]
   Note: *PY 06/11/14 Changed rightarrow to rightarrow *JAB 04/09/14 - enabling farnesylfarnesylgeraniol production for downstream ubiquinone synthesis

Genes: dxr, gcpE, lytB, ispA, ispB